mycotrienin II
Homo sapiens, Comparative Toxicogenomics Database, MeSH C036971

Interactions in context:
- mycotrienin II inhibits the reaction [TNF protein results in increased expression of and affects the localization of ICAM1 protein] (PMID 21448188)
- mycotrienin II inhibits the reaction [Thapsigargin results in increased expression of XBP1 mRNA] (PMID 17917237)

Effects on cell and tissue processes:
- mycotrienin II results in decreased translation, in Lung, A549 Cells (PMID 21448188)
